4,5-dihydroorotic acid
Homo sapiens, Comparative Toxicogenomics Database, MeSH C004768

Interactions in context:
- 2-cyano-3-hydroxy-N-(4-(trifluoromethyl)phenyl)-2-hepten-6-ynamide inhibits the reaction [Ubiquinone affects the reaction [DHODH protein results in increased oxidation of 4,5-dihydroorotic acid]] (PMID 11248707)
- teriflunomide inhibits the reaction [Ubiquinone affects the reaction [DHODH protein results in increased oxidation of 4,5-dihydroorotic acid]] (PMID 11248707)
- Ubiquinone affects the reaction [DHODH protein results in increased oxidation of 4,5-dihydroorotic acid] (PMID 11248707)
- X 910279 inhibits the reaction [Ubiquinone affects the reaction [DHODH protein results in increased oxidation of 4,5-dihydroorotic acid]] (PMID 11248707)
